Pathway figure: T helper 2 Activation Pathway
Paper: Epigenetic Modifications of White Blood Cell DNA Caused by Transient Fetal Infection with Bovine Viral Diarrhea Virus. Hana Van Campen, et al. Viruses. 2024 May;16(5). PMC11125956, F8
Automatic matches of the figure's words to Homo sapiens gene names (unchecked): IL4, CD40, TNFSF4, DLL1, CD28, GRB2, CD4, ITGB2, ICOS, VAV1, PRKCQ, TSLP, IL33, TNFRSF4, SOCS3, TGFB1, STAT4, CCR5, BHLHE41, C2, RUNX3, MAF, TBX21, CHD4, JUN, IKZF1, IL24, S1PR1, CCR1, CCR3, CCR4, CCR8, CXCR4, CXCR6, PTGDR2, IL31

Caption: T helper 2 Activation Pathway. Note overlap with Figure 7, in upper left hand side. Genes are predicted to change as indicated in the Prediction Legend (Figure 6)
